Blau syndrome
KEGG disease H00285
Category: Immune system disease

Blau syndrome is an autosomal dominantly-inherited disease which is presented with triad of juvenile-onset granulomatous arthritis, uveitis, and skin rashes. Inflammation of the eyes, camptodactyly and lymphaedenopathy are additional features of the disease. Missense mutations in the NOD region of NOD2 underlie Blau syndrome, augmenting NOD2 activity even in the absence of pathogenic stimuli. Inflammation seen in patients with Blau syndrome might be due to an aberrant activation of NOD2 and constitutive NF-kappaB activation. Blau syndrome usually occurs in children younger than age 4 years.

Genes
  NOD2 (nucleotide binding oligomerization domain containing 2)

Pathways
  NOD-like receptor signaling pathway (hsa04621)

Subgroups
  Sarcoidosis, early-onset

Classification
  Human diseases > Immune system diseases > Other immune system diseases
  Human diseases in ICD-11 classification > 04 Diseases of the immune system > Autoinflammatory disorders > 4A60  Monogenic autoinflammatory syndromes

Cross-references
  ICD-11: 4A60.Y
  MeSH: C538157
  OMIM: 186580

References
  Blau EB. Familial granulomatous arthritis, iritis, and rash. J Pediatr 107:689-93 (1985) PMID:4056967
  Miceli-Richard C et al. CARD15 mutations in Blau syndrome. Nat Genet 29:19-20 (2001) PMID:11528384 [gene]
  Punzi L et al. Clinical and genetic aspects of Blau syndrome: a 25-year follow-up of one family and a literature review. Autoimmun Rev 8:228-32 (2009) PMID:18718560 [gene, drug]
